Reaction: (6aS,11aS)-4-dimethylallyl-3,6a,9-trihydroxypterocarpan + [Reduced NADPH---hemoprotein reductase] + O2 = [Oxidized NADPH---hemoprotein reductase] + glyceollin I + 2 H2O
Not balanced or not checked.
Compounds:
- (6aS,11aS)-4-dimethylallyl-3,6a,9-trihydroxypterocarpan (MNXM2162; chebi:50036), C20H20O5, charge 0, SMILES CC(C)=CCC1=C2OC[C@@]3(O)C4=C(C=C(O)C=C4)O[C@H]3C2=CC=C1O
- [Reduced NADPH---hemoprotein reductase] (MNXM728239; keggC:C03024)
- O2 (MNXM735438; chebi:15379), O2, charge 0, SMILES O=O
- [Oxidized NADPH---hemoprotein reductase] (MNXM729103; keggC:C03161)
- glyceollin I (MNXM734168; chebi:16470), C20H18O5, charge 0, SMILES CC1(C)C=CC2=C(C=CC3=C2OC[C@@]2(O)C4=C(C=C(O)C=C4)O[C@@H]32)O1
- H2O (WATER; mnx:WATER), H2O, charge 0, SMILES [H]O[H]

The same reaction in each source database:
- KEGG: 4-Glyceollidin + [Reduced NADPH---hemoprotein reductase] + Oxygen <=> (-)-Glyceollin I + [Oxidized NADPH---hemoprotein reductase] + 2 H2O

Names: 4-dimethylallyl-(6aS,11aS)-3,6a,9-trihydroxypterocarpan,[reduced NADPH---hemoprotein reductase]:oxygen oxidoreductase (cyclizing); glyceollin synthase
EC numbers: 1.14.14.135 (glyceollin synthase)
Source identifiers: KEGG R07197
MetaNetX MNXR149789
